UAMC00039
organism not stated, Comparative Toxicogenomics Database, MeSH C512119

UAMC00039 results in decreased activity of protein:
- DPP7 (PMID 16700510)
